Pathway figure: The schematic summary of the regulation of the Nrf2/HO-1 antioxidant pathway by tolvaptan
Paper: Tolvaptan activates the Nrf2/HO-1 antioxidant pathway through PERK phosphorylation. Tamami Fujiki, et al. Sci Rep. 2019;9:9245. PMC6592894, Figure 6
Candidate Homo sapiens genes, from OCR of the figure and alias matching: EIF2AK3, KEAP1, AVPR2

Caption: The schematic summary of the regulation of the Nrf2/HO-1 antioxidant pathway by tolvaptan. Tolvaptan phosphorylated PERK independently of cAMP signaling, following which PERK directly phosphorylates Nrf2, leading to the dissociation of Nrf2 from Keap1,. Once released from Keap1, Nrf2 is not degraded by proteasome and translocates from the cytosol to nucleus. Tolvaptan increases the transcription of an antioxidant enzyme HO-1 in mpkCCD cells and the outer medulla of mouse kidneys. A PERK inhibitor, GSK2606414, counteracted the effect of tolvaptan on HO-1 expression. Although the precise mechanisms remain unclear, tolvaptan may bind to membrane- and ER-localized V2R and modulate PERK phosphorylation. Tolvaptan activated Nrf2 via a different mechanism to that of BARD. As a consequence, the combination therapy of tolvaptan and BARD could synergistically activate the Nrf2/HO-1 antioxidant pathway.
